Type: protein
Organism: Homo sapiens

Curated causal relations that act on it:
1. RIPK3 (Receptor-interacting serine/threonine-protein kinase 3) up-regulates the activity of [this protein] by phosphorylation at Thr135 (STAVKALtGGIAHLF).
  Evidence (PMID 29358703; in vitro): Here, we show that RIP3 activates the pyruvate dehydrogenase complex (PDC, also known as PDH), the rate-limiting enzyme linking glycolysis to aerobic respiration, by directly phosphorylating the PDC E3 subunit (PDC-E3) on T135.

Regulated entity: DLD
Identifier: P09622
Protein name: Dihydrolipoyl dehydrogenase, mitochondrial